Ligand: Betaine
Organism: Homo sapiens

Receptors in cell-cell communication lists:
- SLC6A12 (Sodium- and chloride-dependent betaine transporter): listed by MEBOCOST; metabolite transporter; PMID 32213983